vadimezan
Mus musculus, Comparative Toxicogenomics Database, MeSH C066668

Vadimezan results in increased expression of mRNA:
- Ifnb1, Il6, Tnf (PMID 36958387)

Vadimezan results in increased phosphorylation of protein:
- Irf3 (PMID 36958387)

Interactions in context:
- vadimezan affects the reaction [P2RX1 protein affects the reaction [Acetaminophen results in increased expression of CCL2 mRNA]] (PMID 37046119)
- vadimezan affects the reaction [P2RX1 protein affects the reaction [Acetaminophen results in increased expression of CCL2 protein]] (PMID 37046119)
- vadimezan affects the reaction [P2RX1 protein affects the reaction [Acetaminophen results in increased expression of GPT protein]] (PMID 37046119)
- vadimezan affects the reaction [P2RX1 protein affects the reaction [Acetaminophen results in increased expression of IL6 mRNA]] (PMID 37046119)
- vadimezan affects the reaction [P2RX1 protein affects the reaction [Acetaminophen results in increased expression of IL6 protein]] (PMID 37046119)
- vadimezan affects the reaction [P2RX1 protein affects the reaction [Acetaminophen results in increased expression of TNF mRNA]] (PMID 37046119)
- vadimezan affects the reaction [P2RX1 protein affects the reaction [Acetaminophen results in increased expression of TNF protein]] (PMID 37046119)
- vadimezan affects the reaction [P2RX1 protein affects the susceptibility to Acetaminophen] (PMID 37046119)
- [vadimezan affects the reaction [P2RX1 protein affects the susceptibility to Acetaminophen]] which affects the phosphorylation of RELA protein (PMID 37046119)
- [vadimezan affects the reaction [P2RX1 protein affects the susceptibility to Acetaminophen]] which affects the phosphorylation of STING1 protein (PMID 37046119)
- [vadimezan affects the reaction [P2RX1 protein affects the susceptibility to Acetaminophen]] which affects the phosphorylation of TBK1 protein (PMID 37046119)
- TNF protein affects the reaction [vadimezan affects the metabolism of Thalidomide] (PMID 15060740)

Effects on cell and tissue processes:
- vadimezan affects the reaction [P2RX1 protein affects the reaction [Acetaminophen results in increased apoptotic process]], in Liver (PMID 37046119)
- vadimezan affects the reaction [P2RX1 protein affects the reaction [[Acetaminophen results in increased lipid oxidation] which results in increased abundance of Malondialdehyde]], in Liver (PMID 37046119)
- vadimezan affects the reaction [P2RX1 protein affects the reaction [Acetaminophen results in increased macrophage migration]], in Liver (PMID 37046119)
- vadimezan affects the reaction [P2RX1 protein affects the reaction [Acetaminophen results in decreased mitochondrial DNA replication]], in Plasma, Mitochondria (PMID 37046119)
- vadimezan affects the reaction [P2RX1 protein affects the reaction [Acetaminophen results in increased necrotic cell death]], in Liver (PMID 37046119)
- vadimezan affects the reaction [P2RX1 protein affects the reaction [Acetaminophen results in increased neutrophil migration]], in Liver (PMID 37046119)
- vadimezan affects the reaction [P2RX1 protein affects the reaction [[Acetaminophen affects reactive oxygen species metabolic process] which results in increased abundance of Reactive Oxygen Species]], in Hepatocytes, Mitochondria (PMID 37046119)
